Type: synthetic organic

Targets:
1. M1 receptor [CHRM1] (antagonist, non-selective; pKi 5.0; human; PMID 24692176)
2. M2 receptor [CHRM2] (antagonist, non-selective; pKi 4.5; human; PMID 24692176)
3. M3 receptor [CHRM3] (antagonist, non-selective; pKi 4.5; human; PMID 24692176)
4. M4 receptor [CHRM4] (antagonist, non-selective; pKi 4.5; human; PMID 24692176)
5. M5 receptor [CHRM5] (antagonist, selective; pKi 6.3; human; PMID 24692176)

Ligand: ML381